RHEA:45112: gamma-tocopherol + NADPH + O2 + H(+) = 13-hydroxy-gamma-tocopherol + NADP(+) + H2O

Left side:
- gamma-tocopherol [γ-tocopherol]: CHEBI:18185; formula C28H48O2, charge 0; SMILES Cc1c(O)cc2c(c1C)O[C@](C)(CCC[C@H](C)CCC[C@H](C)CCCC(C)C)CC2
- NADPH [NADPH(4−)]: CHEBI:57783; formula C21H26N7O17P3, charge -4; SMILES NC(=O)C1=CN([C@@H]2O[C@H](COP(=O)([O-])OP(=O)([O-])OC[C@H]3O[C@@H](n4cnc5c(N)ncnc54)[C@H](OP(=O)([O-])[O-])[C@@H]3O)[C@@H](O)[C@H]2O)C=CC1
- O2 [dioxygen]: CHEBI:15379; formula O2, charge 0; SMILES O=O
- H(+) [hydron]: CHEBI:15378; formula H, charge 1; SMILES [H+]
Right side:
- 13-hydroxy-gamma-tocopherol [13-hydroxy-γ-tocopherol]: CHEBI:84963; formula C28H48O3, charge 0; SMILES Cc1c(O)cc2c(c1C)O[C@](C)(CCC[C@H](C)CCC[C@H](C)CCCC(C)CO)CC2
- NADP(+) [NADP(3−)]: CHEBI:58349; formula C21H25N7O17P3, charge -3; SMILES NC(=O)c1ccc[n+]([C@@H]2O[C@H](COP(=O)([O-])OP(=O)([O-])OC[C@H]3O[C@@H](n4cnc5c(N)ncnc54)[C@H](OP(=O)([O-])[O-])[C@@H]3O)[C@@H](O)[C@H]2O)c1
- H2O [water]: CHEBI:15377; formula H2O, charge 0; SMILES O
Reaction SMILES (left to right): CC1=C(O)\C=C2\CC[C@@](C)(CCC[C@H](C)CCC[C@H](C)CCCC(C)C)O\C2=C\1C.NC(=O)C1=CN([C@@H]2O[C@H](COP(=O)([O-])OP(=O)([O-])OC[C@H]3O[C@@H](N4C=NC5=C4N=CN=C5N)[C@H](OP(=O)([O-])[O-])[C@@H]3O)[C@@H](O)[C@H]2O)C=CC1.O=O.[H+]>>CC1=C(O)\C=C2\CC[C@@](C)(CCC[C@H](C)CCC[C@H](C)CCCC(C)CO)O\C2=C\1C.NC(=O)C1=CC=C[N+]([C@@H]2O[C@H](COP(=O)([O-])OP(=O)([O-])OC[C@H]3O[C@@H](N4C=NC5=C4N=CN=C5N)[C@H](OP(=O)([O-])[O-])[C@@H]3O)[C@@H](O)[C@H]2O)=C1.[H]O[H]
Status: approved, chemically balanced.

Enzymes curated in Swiss-Prot (1 proteins, 1 organisms):
- Homo sapiens (Human): CYP4F2, Cytochrome P450 4F2 (P78329; physiological direction left-to-right; experimental; PMID:11997390)

Literature: PMID:11997390
